hsa-miR-7111-5p
Homo sapiens, miRTarBase

Content: experimentally tested microRNA to target interactions; genes are those of the organism named

Weak evidence from HITS-CLIP, PMID 19536157 (4):
- TAOK1 (TAO kinase 1)
- MYORG (myogenesis regulating glycosidase)
- SLFN12 (schlafen family member 12)
- STK35 (serine/threonine kinase 35)

Weak evidence from HITS-CLIP, PMID 23313552 (4):
- CHST6 (carbohydrate sulfotransferase 6)
- ITGA3 (integrin subunit alpha 3)
- SETD1A (SET domain containing 1A, histone lysine methyltransferase)
- TBXA2R (thromboxane A2 receptor)

Weak evidence from HITS-CLIP, PMID 23824327 (9):
ATL3, CCNF, CD40LG, CLPB, FNBP1, HOXB5, HOXD11, P3H2, RSRC1

Weak evidence from HITS-CLIP, PMID 27418678 (1):
- KIF3B (kinesin family member 3B)

Weak evidence from HITS-CLIP, PMID 28735896 (1):
ETV3

Weak evidence from PAR-CLIP, PMID 20371350 (19):
- PRELP (proline and arginine rich end leucine rich repeat protein)
- ZBTB7A (zinc finger and BTB domain containing 7A)
- COL1A2 (collagen type I alpha 2 chain)
- RAP1GAP2 (RAP1 GTPase activating protein 2)
- IWS1 (interacts with SUPT6H, CTD assembly factor 1)
- CC2D1B (coiled-coil and C2 domain containing 1B)
- THRA (thyroid hormone receptor alpha)
- UNC119B (unc-119 lipid binding chaperone B)
- LINC02907 (long independently transcribed non-coding RNA 2907)
- DIPK2B (divergent protein kinase domain 2B)
- VPS37D (VPS37D subunit of ESCRT-I)
- HNRNPAB (heterogeneous nuclear ribonucleoprotein A/B)
- DCAF7 (DDB1 and CUL4 associated factor 7)
- CDADC1 (cytidine and dCMP deaminase domain containing 1)
- RPP25 (ribonuclease P/MRP subunit p25)
- LPCAT3 (lysophosphatidylcholine acyltransferase 3)
- CRMP1 (collapsin response mediator protein 1)
- ANKRD52 (ankyrin repeat domain 52)
- RUNX3 (RUNX family transcription factor 3)

Weak evidence from PAR-CLIP, PMID 21572407 (2):
- TRIM44 (TRIM family member 44)
- ORMDL3 (ORMDL sphingolipid biosynthesis regulator 3)

Weak evidence from PAR-CLIP, PMID 22012620 (2):
AR, PHC1

Weak evidence from PAR-CLIP, PMID 22100165 (2):
WNT9B XPO6

Weak evidence from PAR-CLIP, PMID 22291592 (1):
- PADI1 (peptidyl arginine deiminase 1)

Weak evidence from PAR-CLIP, PMID 23446348 (3):
- DIRAS2 (DIRAS family GTPase 2)
- GDI1 (GDP dissociation inhibitor 1)
- MAP7D1 (MAP7 domain containing 1)

Weak evidence from PAR-CLIP, PMID 23592263 (149):
- ABCC6 (ATP binding cassette subfamily C member 6)
- ABL1 (ABL proto-oncogene 1, non-receptor tyrosine kinase)
- ACTB (actin beta)
- ADCY9 (adenylate cyclase 9)
- AFF2 (ALF transcription elongation factor 2)
- AGO2 (argonaute RISC catalytic component 2)
- AIP (AHR interacting HSP90 co-chaperone)
- ANK1 (ankyrin 1)
- ANKRD13B (ankyrin repeat domain 13B)
- ARIH1 (ariadne RBR E3 ubiquitin protein ligase 1)
- ATXN7L3 (ataxin 7 like 3)
- B3GALNT2 (beta-1,3-N-acetylgalactosaminyltransferase 2)
- BDNF-AS (BDNF antisense RNA)
- BRPF1 (bromodomain and PHD finger containing 1)
- BTG2 (BTG anti-proliferation factor 2)
- CALML3 (calmodulin like 3)
- CALR (calreticulin)
- CAMK2A (calcium/calmodulin dependent protein kinase II alpha)
- CCDC77 (coiled-coil domain containing 77)
- CCL22 (C-C motif chemokine ligand 22)
- CITED4 (Cbp/p300 interacting transactivator with ED-rich tail 4)
- CLIP2 (CAP-Gly domain containing linker protein 2)
- CST9 (cystatin 9)
- CSTF2 (cleavage stimulation factor subunit 2)
- DDA1 (DET1 and DDB1 associated 1)
- DDX6 (DEAD-box helicase 6)
- DLGAP3 (DLG associated protein 3)
- DTX2 (deltex E3 ubiquitin ligase 2)
- DUSP7 (dual specificity phosphatase 7)
- DYRK2 (dual specificity tyrosine phosphorylation regulated kinase 2)
- EFNA3 (ephrin A3)
- EMID1 (EMI domain containing 1)
- ERC1 (ELKS/RAB6-interacting/CAST family member 1)
- FBXO40 (F-box protein 40)
- FGFR4 (fibroblast growth factor receptor 4)
- FN3K (fructosamine 3 kinase)
- FOSL1 (FOS like 1, AP-1 transcription factor subunit)
- GATA6 (GATA binding protein 6)
- GATAD2A (GATA zinc finger domain containing 2A)
- GDF5-AS1 (GDF5 antisense RNA 1)
- GP5 (glycoprotein V platelet)
- GPHA2 (glycoprotein hormone subunit alpha 2)
- GRINA (glutamate ionotropic receptor NMDA type subunit associated protein 1)
- GRWD1 (glutamate rich WD repeat containing 1)
- HACD2 (3-hydroxyacyl-CoA dehydratase 2)
- HACE1 (HECT domain and ankyrin repeat containing E3 ubiquitin protein ligase 1)
- HAND2 (heart and neural crest derivatives expressed 2)
- HHIP (hedgehog interacting protein)
- IGF1R (insulin like growth factor 1 receptor)
- ILK (integrin linked kinase)
- IRX2-DT (IRX2 divergent transcript)
- KBTBD3 (kelch repeat and BTB domain containing 3)
- KHSRP (KH-type splicing regulatory protein)
- KLHL28 (kelch like family member 28)
- LDOC1 (LDOC1 regulator of NFKB signaling)
- LINGO3 (leucine rich repeat and Ig domain containing 3)
- LNPK (lunapark, ER junction formation factor)
- LRP3 (LDL receptor related protein 3)
- LRRC45 (leucine rich repeat containing 45)
- LRRC58 (leucine rich repeat containing 58)
- MAT1A (methionine adenosyltransferase 1A)
- MEN1 (menin 1)
- METTL6 (methyltransferase 6, tRNA N3-cytidine)
- MEX3A (mex-3 RNA binding family member A)
- MGAT5B (alpha-1,6-mannosylglycoprotein 6-beta-N-acetylglucosaminyltransferase B)
- MRE11 (MRE11 double strand break repair nuclease)
- MTHFR (methylenetetrahydrofolate reductase)
- MYL12A (myosin light chain 12A)
- NAA50 (N-alpha-acetyltransferase 50, NatE catalytic subunit)
- NACC1 (nucleus accumbens associated 1)
- NDOR1 (NADPH dependent diflavin oxidoreductase 1)
- NDUFA5 (NADH:ubiquinone oxidoreductase subunit A5)
- NEUROD2 (neuronal differentiation 2)
- NFASC (neurofascin)
- NFAT5 (nuclear factor of activated T cells 5)
- NHERF2 (NHERF family PDZ scaffold protein 2)
- NKAPD1 (NKAP domain containing 1)
- NLGN2 (neuroligin 2)
- NOVA2 (NOVA alternative splicing regulator 2)
- NRGN (neurogranin)
- NXN (nucleoredoxin)
- ONECUT3 (one cut homeobox 3)
- OR2C3 (olfactory receptor family 2 subfamily C member 3)
- PARS2 (prolyl-tRNA synthetase 2, mitochondrial)
- PEDS1 (plasmanylethanolamine desaturase 1)
- PEDS1-UBE2V1 (PEDS1-UBE2V1 readthrough)
- PGPEP1 (pyroglutamyl-peptidase I)
- PIEZO1 (piezo type mechanosensitive ion channel component 1 (Er blood group))
- PIN1 (peptidylprolyl cis/trans isomerase, NIMA-interacting 1)
- PISD (phosphatidylserine decarboxylase)
- PKM (pyruvate kinase M1/2)
- PKNOX2 (PBX/knotted 1 homeobox 2)
- PLEKHA3 (pleckstrin homology domain containing A3)
- PNPLA6 (patatin like domain 6, lysophospholipase)
- POC1A (POC1 centriolar protein A)
- POLD3 (DNA polymerase delta 3, accessory subunit)
- POTEG (POTE ankyrin domain family member G)
- POTEM (POTE ankyrin domain family member M)
- PPFIA3 (PPFI scaffold protein A3)
- PRP4K (pre-mRNA processing factor kinase PRP4K)
- PRRC2A (proline rich coiled-coil 2A)
- PRRC2B (proline rich coiled-coil 2B)
- PRRT2 (proline rich transmembrane protein 2)
- PRX (periaxin)
- PSME3 (proteasome activator subunit 3)
- PTPRF (protein tyrosine phosphatase receptor type F)
- QSOX2 (quiescin sulfhydryl oxidase 2)
- RAB15 (RAB15, member RAS oncogene family)
- RGP1 (RGP1 partner of RAB6A GEF complex)
- RICTOR (RPTOR independent companion of MTOR complex 2)
- RNF157 (ring finger protein 157)
- RPRD2 (regulation of nuclear pre-mRNA domain containing 2)
- RPRM (reprimo, TP53 dependent G2 arrest mediator homolog)
- RPS6KA4 (ribosomal protein S6 kinase A4)
- RREB1 (ras responsive element binding protein 1)
- RTBDN (retbindin)
- SACK1H (scaffolding CK1 anchoring protein H)
- SALL2 (spalt like transcription factor 2)
- SCARF2 (scavenger receptor class F member 2)
- SERBP1 (SERPINE1 mRNA binding protein 1)
- SF3B3 (splicing factor 3b subunit 3)
- SIX3 (SIX homeobox 3)
- SLC26A9 (solute carrier family 26 member 9)
- SLC35H1 (solute carrier family 35 member H1)
- SLC47A1 (solute carrier family 47 member 1)
- SLC48A1 (solute carrier family 48 member 1)
- SLC4A2 (solute carrier family 4 member 2)
- SNX19 (sorting nexin 19)
- SORCS2 (sortilin related VPS10 domain containing receptor 2)
- SPATA6 (spermatogenesis associated 6)
- STK11 (serine/threonine kinase 11)
- STK38 (serine/threonine kinase 38)
- STMN3 (stathmin 3)
- STOML3 (stomatin like 3)
- SUMO1 (small ubiquitin like modifier 1)
- SUV39H1 (SUV39H1 histone lysine methyltransferase)
- TARDBP (TAR DNA binding protein)
- TFAP2B (transcription factor AP-2 beta)
- THSD4 (thrombospondin type 1 domain containing 4)
- TIGD5 (tigger transposable element derived 5)
- TOR2A (torsin family 2 member A)
- TSPYL4 (TSPY like 4)
- UBE2N (ubiquitin conjugating enzyme E2 N)
- UBE2V1 (ubiquitin conjugating enzyme E2 V1)
- UBE4B (ubiquitination factor E4B)
- USP22 (ubiquitin specific peptidase 22)
- WAC (WW domain containing adaptor with coiled-coil)
- WEE1 (WEE1 G2 checkpoint kinase)
- ZNF562 (zinc finger protein 562)

Weak evidence from PAR-CLIP, PMID 24398324 (5):
CCDC50, CREB3L2, PCGF3, PHLDA3, RAB11FIP4

Weak evidence from PAR-CLIP, PMID 26701625 (50):
- MYH14 (myosin heavy chain 14)
- CNOT12 (CCR4-NOT transcription complex subunit 12)
- ECE1 (endothelin converting enzyme 1)
- NGFR (nerve growth factor receptor)
- LARP1 (La ribonucleoprotein 1, translational regulator)
- SRF (serum response factor)
- SFN (stratifin)
- AMOTL1 (angiomotin like 1)
- EIF4G1 (eukaryotic translation initiation factor 4 gamma 1)
- SETD5 (SET domain containing 5)
- ARL2 (ARF like GTPase 2)
- SENP2 (SUMO specific peptidase 2)
- ATPAF1 (ATP synthase mitochondrial F1 complex assembly factor 1)
- UBE2Z (ubiquitin conjugating enzyme E2 Z)
- CELF1 (CUGBP Elav-like family member 1)
- UBL5 (ubiquitin like 5)
- PHC2 (polyhomeotic homolog 2)
- SUSD6 (sushi domain containing 6)
- TMEM54 (transmembrane protein 54)
- SLC7A5 (solute carrier family 7 member 5)
- MAP2K7 (mitogen-activated protein kinase kinase 7)
- TRAPPC10 (trafficking protein particle complex subunit 10)
- HOXC8 (homeobox C8)
- HSP90AB1 (heat shock protein 90 alpha family class B member 1)
- SMTN (smoothelin)
- STK4 (serine/threonine kinase 4)
- FOXO6 (forkhead box O6)
- ZFP36 (ZFP36 zinc finger CCCH-type)
- KCNH2 (potassium voltage-gated channel subfamily H member 2)
- E2F4 (E2F transcription factor 4)
- ARPP19 (cAMP regulated phosphoprotein 19)
- KMT2D (lysine methyltransferase 2D)
- TGFBR3L (transforming growth factor beta receptor 3 like)
- CPSF7 (cleavage and polyadenylation specific factor 7)
- CBX6 (chromobox 6)
- SZRD1 (SUZ RNA binding domain containing 1)
- PPP1R9B (protein phosphatase 1 regulatory subunit 9B)
- SLC2A4RG (SLC2A4 regulator)
- SCAMP2 (secretory carrier membrane protein 2)
- FKBP8 (FKBP prolyl isomerase 8)
- ADGRL1 (adhesion G protein-coupled receptor L1)
- FBRS (fibrosin)
- PSAP (prosaposin)
- R3HDM4 (R3H domain containing 4)
- PLEKHM1 (pleckstrin homology and RUN domain containing M1)
- UBTF (upstream binding transcription factor)
- CASTOR2 (cytosolic arginine sensor for mTORC1 subunit 2)
- PTPA (protein phosphatase 2 phosphatase activator)
- AP2M1 (adaptor related protein complex 2 subunit mu 1)
- HSPG2 (heparan sulfate proteoglycan 2)

Weak evidence from PAR-CLIP, PMID 27292025 (7):
CCSER2 MNT OTUD4 PHB2 TLN1 TMEM184B TRIP13
